MAGED1 (melanoma antigen family D, 1)
Signalling relations curated in SPIKE. Organism: Homo sapiens.

Interacts with: PLK1 (IP) [PMID 16169070, 16713569]; DPM1 (Y2H) [PMID 17145710]; GET4 (Y2H) [PMID 17145710, 17353931]; LRPPRC (Y2H) [PMID 17145710, 17353931]; PJA1 (IP) [PMID 16713569]; RFX1 (IP) [PMID 16713569]; NUP160 (Y2H) [PMID 17145710, 17353931]; EIF3J (IP) [PMID 16169070, 16713569]; NUP205 (Y2H) [PMID 17145710, 17353931]; HSPB1 (Y2H) [PMID 17145710, 17353931]; CCAR2 (Y2H) [PMID 17145710, 17353931]; TIMM50 (Y2H) [PMID 17145710, 17353931]; CD2BP2 [PMID 16000308]; DLX4 (IP) [PMID 16713569]; XIAP (IP) [PMID 11546791, 16713569]; SMC3 (IP) [PMID 17353931]; BAG6 (Y2H) [PMID 17145710, 17353931]; HSPB2 (IP) [PMID 17353931]; DLX5 (IP) [PMID 16713569]; FANCI (Y2H) [PMID 17145710, 17353931]; CALML5 (Y2H) [PMID 17145710, 17353931]; TUBA4A (Y2H) [PMID 16169070, 17145710]; CCDC59 (Y2H) [PMID 17145710, 17353931]; NOC2L (Y2H) [PMID 17145710]; MTHFD1L (Y2H) [PMID 17145710, 17353931]
Interacts with: COPG2 (Y2H) [PMID 17145710, 17353931]; EIF3E (Y2H) [PMID 17145710, 17353931]; UBR5 (Y2H) [PMID 17145710, 17353931]; DYNC1H1 (Y2H) [PMID 17145710, 17353931]; SRPRB (Y2H) [PMID 17145710]; ROR2 (IP) [PMID 12754255, 16713569]; BRINP1 (IP) [PMID 17353931]; NDUFA9 (Y2H) [PMID 17145710, 17353931]; NEDD8 (Y2H) [PMID 17145710, 17353931]; NGFR (IP) [PMID 16713569]; MSX2 (IP) [PMID 16713569]; MPC1 (IP) [PMID 16169070, 16713569]; SIRT7 (IP) [PMID 16169070, 16713569]; SLC25A1 (Y2H) [PMID 17145710, 17353931]; PJA2 (IP) [PMID 16713569]; AKAP8L (Y2H) [PMID 17145710, 17353931]; TELO2 (IP) [PMID 17353931]; COPG1 (Y2H) [PMID 17145710, 17353931]; ATXN10 (Y2H) [PMID 17145710, 17353931]; COQ8A (Y2H) [PMID 17145710, 17353931]; NOD1 (Y2H) [PMID 17145710, 17353931]; SPTLC1 (Y2H) [PMID 17145710, 17353931]; INTS6 (IP) [PMID 17353931]; SLC25A10 (Y2H) [PMID 17145710, 17353931]; IARS1 (IP) [PMID 17353931]
Interacts with: RBFOX1 (Y2H) [PMID 16713569]; GCN1 (Y2H) [PMID 17145710, 17353931]; DNAAF5 (Y2H) [PMID 17145710, 17353931]; HEATR1 (IP) [PMID 17353931]; GPR135 (IP) [PMID 16713569]; DIMT1 (Y2H) [PMID 17145710, 17353931]; BCL2L11 (IP) [PMID 17353931]